FBXO2: pathway-derived functional interactions
Reactome functional interaction network. Organism: Homo sapiens.

FBXO2 acts on [catalysis, same complex, shared input] UBE2A.
FBXO2 acts on and is acted on by [catalysis, same complex, shared input] CCDC22, COMMD1, CUL1, DCUN1D3, RBX1, RPS27A, SKP1, UBA52, UBB, UBC.
FBXO2 acts on and is acted on by [catalysis, shared input] BTRC, CCNF, DTX3L, FBXL12, FBXL13, FBXL14, FBXL15, FBXL16, FBXL18, FBXL19, FBXL20, FBXL21P, FBXL22, FBXL3, FBXL4, FBXL5, FBXL7, FBXL8, FBXO10, FBXO11, FBXO15, FBXO17, FBXO21, FBXO22, FBXO27, FBXO30, FBXO31, FBXO32, FBXO4, FBXO40, FBXO41, FBXO44, FBXO6, FBXO7, FBXO9, FBXW10, FBXW11, FBXW12, FBXW2, FBXW4, FBXW5, FBXW7, FBXW8, FBXW9, HECTD2, HERC5, HERC6, HUWE1, LMO7, LONRF1, MIB2, MYLIP, NEDD4L, RBBP6, RBCK1, RLIM, RNF114, RNF115, RNF144B, RNF19A, RNF19B, RNF213, RNF217, SIAH1, SIAH2, SKP2, SMURF2, SPSB1, TRIM21, TRIM36, TRIM69, TRIP12, UBR2, UNKL, WSB1, ZNRF1, ZNRF2.
FBXO2 is acted on by [catalysis, inhibition, same complex, shared input] DCUN1D1, NEDD8, UBE2M.
FBXO2 is acted on by [catalysis] COPS2, COPS3, COPS4, COPS5, COPS6, COPS7A, COPS7B, COPS8, GPS1.
FBXO2 is functionally linked, without direction, to [same complex, shared input] CAND1.
FBXO2 is functionally linked, without direction, to [same complex] SAE1, UBE2D1.